3,5-diiodothyropropionic acid
Gallus gallus, Comparative Toxicogenomics Database, MeSH C082182

3,5-diiodothyropropionic acid results in increased activity of protein:
- MAPK1, MAPK3 (PMID 16384862)

3,5-diiodothyropropionic acid results in increased expression of protein:
- FGF2 (PMID 16384862)
